Reaction: GTP (MNXM1103553) + Flavodoxin reduced (MNXM6271) = dGTP (MNXM344) + flavodoxin (oxidized) (MNXM6270) + H2O (WATER)
Not balanced or not checked.
Compounds:
- GTP (MNXM1103553; chebi:37565), C10H12N5O14P3, charge -4, SMILES NC1=NC2=C(N=CN2[C@@H]2O[C@H](COP(=O)([O-])OP(=O)([O-])OP(=O)([O-])[O-])[C@@H](O)[C@H]2O)C(=O)N1
- Flavodoxin reduced (MNXM6271; biggM:flxr)
- dGTP (MNXM344; chebi:61429), C10H12N5O13P3, charge -4, SMILES NC1=NC2=C(N=CN2[C@H]2C[C@H](O)[C@@H](COP(=O)([O-])OP(=O)([O-])OP(=O)([O-])[O-])O2)C(=O)N1
- flavodoxin (oxidized) (MNXM6270; seedM:cpd15464)
- H2O (WATER; mnx:WATER), H2O, charge 0, SMILES [H]O[H]

The same reaction in each source database:
- ModelSEED: GTP + flavodoxin (reduced) = H2O + dGTP + flavodoxin (oxidized)

Names: ribonucleoside-triphosphate reductase (GTP) (flavodoxin); RNTR2c

Source identifiers: ModelSEED rxn09236
MetaNetX MNXR135995
